Itgb4 (MGI:MGI:96613)
Organism: Mus musculus
Type: Gene Ontology causal activity model

Annotated activities:
- Itgb4 acts causally upstream of or within peripheral nervous system myelin formation [genetic interaction: PMID 29315582]
- Itgb4 acts causally upstream of or within cell adhesion [mutant phenotype: PMID 8707838]
- Itgb4 acts causally upstream of or within filopodium assembly (occurs in lower jaw molar epithelium; occurs in epithelial cell) [mutant phenotype: PMID 16365040]
- Itgb4 acts causally upstream of or within trophoblast cell migration [mutant phenotype: PMID 21606200]
- Itgb4 acts causally upstream of or within myelination in peripheral nervous system [genetic interaction: PMID 29315582]
- Itgb4 has protein binding; input Itgb4 [physical interaction: PMID 16436605]
- Itgb4 has protein binding; input Pmp22 [physical interaction: PMID 16436605]
- Itgb4 has protein binding; input Itpr3 [physical interaction: PMID 29315582]
- Itgb4 has protein binding; input Itga6 [physical interaction: PMID 16436605]
Other statements:
- Itgb4 (located in basal plasma membrane (part of rest of otocyst epithelium; part of epithelial cell)) [direct assay: PMID 11891657]
- Itgb4 (located in basal plasma membrane) [direct assay: PMID 21464233]
- Itgb4 (located in basement membrane) [direct assay: PMID 17011173]
- Itgb4 (located in cell surface) [direct assay: PMID 16436605]
- Itgb4 (located in hemidesmosome (part of epidermis)) [direct assay: PMID 22274697]
- Itgb4 (located in hemidesmosome) [direct assay: PMID 21606200]
- Itgb4 (part of integrin complex) [direct assay: PMID 8707838]
- Itgb4 (part of signaling receptor complex) [sequence orthology: PMID 23382219]